Curated chemical-gene interactions, Comparative Toxicogenomics Database
Organism: Mus musculus

Interactions in context:
- the compound inhibits the reaction [Palmitates results in decreased expression of SLC2A4 mRNA] (PMID 21802492)

Compound: 5-(tetradecyloxy)-2-furancarboxylic acid (MeSH C014289)
